Ortholog: Thogotovirus RNA-directed RNA polymerase catalytic subunit
KEGG ortholog K26279
Symbol: P2
EC: 2.7.7.48

## Functional classification
  KEGG Orthology (KO) > Brite Hierarchies > Viral protein families > Viral proteins
  Enzymes > 2. Transferases > 2.7  Transferring phosphorus-containing groups > 2.7.7  Nucleotidyltransferases > 2.7.7.48  RNA-directed RNA polymerase
  Viral proteins > -ssRNA viruses > Thogotovirus

## Cross-references
  GO: 0003968

## References
  Lin DA et al. Evolutionary relatedness of the predicted gene product of RNA segment 2 of the tick-borne Dhori virus and the PB1 polymerase gene of influenza viruses. Virology 182:1-7 (1991) PMID:2024457
